A biochemical reaction

Equation
4-Cresol + 2 Acceptor + H2O <=> 4-Hydroxybenzaldehyde + 2 Reduced acceptor

Name of this reaction: 4-cresol:acceptor oxidoreductase (methyl-hydroxylating)
KEGG reaction R07223

Comment
multi-step reaction
possibly intermediates (quinone methide and 4-hydroxybenzyl alcohol)

Cross-references
RHEA:
